Relations of Homo sapiens CEBPZ in Comparative Toxicogenomics Database, through Pathway Commons
Pathway Commons computed the links between genes from records about chemicals. Many just mean that two genes share a chemical or a treatment in the cited papers.

CEBPZ has its expression controlled by FGF2 [PMID 37664457]; NOG [PMID 27188386].
CEBPZ is affected by 1-chloro-2,4-dinitrobenzene; 17beta-estradiol [PMID 20823114, 31614463]; 2,3,7,8-tetrachlorodibenzodioxine [PMID 19684285]; Arsenic Trioxide [PMID 20458559]; FR900359 [PMID 37730182]; aflatoxin M1 [PMID 30928695]; all-trans-retinoic acid [PMID 15894607, 16054129]; aristolochic acid A [PMID 33212167]; bisphenol A [PMID 37567409]; bucladesine [PMID 20823114]; camptothecin [PMID 17374387]; cyclosporin A [PMID 20106945, 25562108]; daunorubicin [PMID 17374387]; dicrotophos [PMID 28302478]; dorsomorphin [PMID 27188386]; entinostat [PMID 26272509, 27188386]; etoposide [PMID 17374387]; ivermectin [PMID 32959892]; medroxyprogesterone acetate [PMID 20823114]; polychlorobiphenyl [PMID 21334430]; ribonucleotide; simvastatin [PMID 16575855]; temozolomide [PMID 31758290]; valproic acid [PMID 21427059, 23179753, 27188386].
CEBPZ is in a complex with COL1A1.